PCDHGB2: pathway-derived functional interactions
Reactome functional interaction network. Organism: Homo sapiens.

PCDHGB2 is acted on by [catalysis, same complex, shared input] CTNNB1.
PCDHGB2 is functionally linked, without direction, to [same complex, shared input] ACTA1, ACTA2, ACTB, ACTBL2, ACTC1, ACTG1, ACTG2, CTNNA2.
PCDHGB2 is functionally linked, without direction, to [same complex] CTNNA1, CTNNA3, CTNNAL1.
PCDHGB2 is functionally linked, without direction, to [shared input] CDH1, CDH10, CDH11, CDH12, CDH13, CDH15, CDH16, CDH17, CDH18, CDH19, CDH20, CDH22, CDH23, CDH24, CDH3, CDH4, CDH5, CDH6, CDH7, CDH8, CDH9, CDHR1, CDHR2, CELSR1, CELSR2, CELSR3, DCHS1, FAT1, FAT2, PCDH1, PCDH10, PCDH11X, PCDH11Y, PCDH12, PCDH15, PCDH20, PCDH7, PCDH8, PCDH9, PCDHA1, PCDHA10, PCDHA11, PCDHA12, PCDHA13, PCDHA2, PCDHA3, PCDHA4, PCDHA5, PCDHA6, PCDHA7, PCDHA8, PCDHA9, PCDHAC1, PCDHAC2, PCDHB1, PCDHB10, PCDHB11, PCDHB12, PCDHB13, PCDHB14, PCDHB15, PCDHB16, PCDHB2, PCDHB3, PCDHB4, PCDHB5, PCDHB6, PCDHB7, PCDHB8, PCDHGA1, PCDHGA10, PCDHGA11, PCDHGA12, PCDHGA2, PCDHGA3, PCDHGA5, PCDHGA6, PCDHGA7, PCDHGA8, PCDHGB1, PCDHGB4, PCDHGB6, PCDHGB7, PCDHGC3, PCDHGC4, PCDHGC5.